salA regulon
Bacillus subtilis 168, SubtiWiki

MRP family regulator

Regulator gene: phosphorylation-dependent (Y327) transcriptional regulator
Function: control of alkaline protease expression
Locus: BSU_01540

Repressed targets (2):
- scoC (BSU_09990), transcriptional repressor (MarR family)
- salA (BSU_01540), MRP family regulator
